Regulon: lexA regulon
Organism: Corynebacterium glutamicum ATCC 13032
Source: Abasy Atlas
Regulator gene: cg2114

Activated targets (4):
- cg0834, ABC transporter substrate-binding protein: strong evidence
- cg1314, proline transport system: strong evidence
- pdxT (cg0899), glutamine amidotransferase subunit PdxT: strong evidence
- pdxS (cg0898), pyridoxal biosynthesis lyase PdxS: strong evidence

Repressed targets (44):
- cg1318, DNA repair exonuclease: strong evidence
- htaC (cg0471), hypothetical protein: strong evidence
- htaB (cg0470), hypothetical protein: strong evidence
- dnaE2 (cg0738), error-prone DNA polymerase: strong evidence
- cg0875, hypothetical protein: strong evidence
- cg2381, hypothetical protein: strong evidence
- lexA (cg2114), LexA repressor: strong evidence
- ruvA (cg1870), Holliday junction DNA helicase RuvA: strong evidence
- ruvC (cg1871), Holliday junction resolvase: strong evidence
- ruvB (cg1869), Holliday junction DNA helicase RuvB: strong evidence
- cg1977: strong evidence
- cg2733: strong evidence
- cg1408: strong evidence
- cg1427, hypothetical protein: strong evidence
- cg1080: strong evidence
- cg0742: strong evidence
- nrdR (cg2112), transcriptional regulator NrdR: strong evidence
- cg0841, hypothetical protein: strong evidence
- cg1560, excinuclease ABC subunit A: strong evidence
- cg1559, hypothetical protein: strong evidence
- cg2026, hypothetical protein: strong evidence
- cg2504, hypothetical protein: strong evidence
- cg2950, DNA repair protein RadA: strong evidence
- cg1289, major facilitator superfamily permease: strong evidence
- cg1288, major facilitator superfamily permease: strong evidence
- cg3345, hypothetical protein: strong evidence
- cg2034, hypothetical protein: strong evidence
- cg0713: strong evidence
- cg1319, DNA repair ATPase: strong evidence
- cg2113, hypothetical protein: strong evidence
- cg1255, HNH endonuclease: strong evidence
- recA (cg2141), recombinase A: strong evidence
- ftsK (cg2158), cell division protein, required for cell division and chromosomepartitioning: strong evidence
- recX (cg2140), recombination regulator RecX: strong evidence
- cg2683: strong evidence
- cg2279, ABC-type multidrug/protein/lipid transport system, transmembrane ATPase component: strong evidence
- cg1884: strong evidence
- cg0714, hypothetical protein: strong evidence
- cg2277: strong evidence
- cg1602, DNA repair protein RECN: strong evidence
- cg1883, hypothetical protein: strong evidence
- cg1059, hypothetical protein: strong evidence
- cg1881, iron-dependent peroxidase, protein: strong evidence
- cg2449, hypothetical protein: strong evidence
